Isotetradecanoyllipoteichoic acid (n=24), linked, N-acetyl-D-glucosamine (cpd15769) in ModelSEED biochemistry

formula C307H536N24O255P24, charge -24, mass 9380.0

Formed in:
- 24 UDP-N-acetylglucosamine + Isotetradecanoyllipoteichoic acid (n=24), linked, unsubstituted <=> 24 UDP + 24 H+ + Isotetradecanoyllipoteichoic acid (n=24), linked, N-acetyl-D-glucosamine (rxn10312, EC 2.7.8.-)
Consumed in:
- 0.004866 Palmitoyllipoteichoic acid (n=24), linked, unsubstituted + 0.001122 Myristoyllipoteichoic acid (n=24), linked, unsubstituted + 0.001761 Stearoyllipoteichoic acid (n=24), linked, unsubstituted + 0.003687 Isoheptadecanoyllipoteichoic acid (n=24), linked, unsubstituted + 0.008667 Anteisoheptadecanoyllipoteichoic acid (n=24), linked, unsubstituted + 0.0005365 Isotetradecanoyllipoteichoic acid (n=24), linked, unsubstituted + 0.009356 Isopentadecanoyllipoteichoic acid (n=24), linked, unsubstituted + 0.01585 Anteisopentadecanoyllipoteichoic acid (n=24), linked, unsubstituted + 0.002264 Isohexadecanoyllipoteichoic acid (n=24), linked, unsubstituted + 0.002269 Palmitoyllipoteichoic acid (n=24), linked, glucose substituted + 0.0005201 Myristoyllipoteichoic acid (n=24), linked, glucose substituted + 0.0008257 Stearoyllipoteichoic acid (n=24), linked, glucose substituted + 0.001724 Isoheptadecanoyllipoteichoic acid (n=24), linked, glucose substituted + 0.004053 Anteisoheptadecanoyllipoteichoic acid (n=24), linked, glucose substituted + 0.0002488 Isotetradecanoyllipoteichoic acid (n=24), linked, glucose substituted + 0.00435 Isopentadecanoyllipoteichoic acid (n=24), linked, glucose substituted + 0.00737 Anteisopentadecanoyllipoteichoic acid (n=24), linked, glucose substituted + 0.001056 Isohexadecanoyllipoteichoic acid (n=24), linked, glucose substituted + 0.002032 Palmitoyllipoteichoic acid (n=24), linked, N-acetyl-D-glucosamine + 0.0004655 Myristoyllipoteichoic acid (n=24), linked, N-acetyl-D-glucosamine + 0.0007401 Stearoyllipoteichoic acid (n=24), linked, N-acetyl-D-glucosamine + 0.001545 Isoheptadecanoyllipoteichoic acid (n=24), linked, N-acetyl-D-glucosamine + 0.003631 Anteisoheptadecanoyllipoteichoic acid (n=24), linked, N-acetyl-D-glucosamine + 0.0002227 Isotetradecanoyllipoteichoic acid (n=24), linked, N-acetyl-D-glucosamine + 0.003895 Isopentadecanoyllipoteichoic acid (n=24), linked, N-acetyl-D-glucosamine + 0.006599 Anteisopentadecanoyllipoteichoic acid (n=24), linked, N-acetyl-D-glucosamine + 0.0009457 Isohexadecanoyllipoteichoic acid (n=24), linked, N-acetyl-D-glucosamine + 0.006441 Palmitoyllipoteichoic acid (n=24), linked, D-alanine substituted + 0.00148 Myristoyllipoteichoic acid (n=24), linked, D-alanine substituted + 0.002339 Stearoyllipoteichoic acid (n=24), linked, D-alanine substituted + 0.004889 Isoheptadecanoyllipoteichoic acid (n=24), linked, D-alanine substituted + 0.01149 Anteisoheptadecanoyllipoteichoic acid (n=24), linked, D-alanine substituted + 0.0007078 Isotetradecanoyllipoteichoic acid (n=24), linked, D-alanine substituted + 0.01236 Isopentadecanoyllipoteichoic acid (n=24), linked, D-alanine substituted + 0.02094 Anteisopentadecanoyllipoteichoic acid (n=24), linked, D-alanine substituted + 0.002997 Isohexadecanoyllipoteichoic acid (n=24), linked, D-alanine substituted <=> Lipoteichoic acid content (rxn10200)
- 2.64e-05 Isoheptadecanoyllipoteichoic acid (n=24), linked, N-acetyl-D-glucosamine + 2.67e-05 Isotetradecanoyllipoteichoic acid (n=24), linked, N-acetyl-D-glucosamine + 2.66e-05 Isopentadecanoyllipoteichoic acid (n=24), linked, N-acetyl-D-glucosamine + 2.65e-05 Isohexadecanoyllipoteichoic acid (n=24), linked, N-acetyl-D-glucosamine <=> Isobranched, N-acetyl-D-glucosamine lipoteichoic acid (rxn12478)